Ortholog: GntR family transcriptional regulator, transcriptional repressor for pyruvate dehydrogenase complex
KEGG ortholog K05799
Symbol: pdhR

Functional classification
KEGG Orthology (KO) > Brite Hierarchies > Protein families: genetic information processing > Transcription factors
Transcription factors > Prokaryotic type > Helix-turn-helix > GntR family

Genes in model organisms
Escherichia coli K-12 MG1655: pdhR
Bacillus subtilis subsp. subtilis 168: yvfI
Pseudomonas aeruginosa PAO1: PA0120, PA4769

Cross-references
COG: COG2186

References
Koroglu TE et al. The novel gene yvfI in Bacillus subtilis is essential for bacilysin biosynthesis. Antonie Van Leeuwenhoek 94:471-9 (2008) doi:10.1007/s10482-008-9265-8
